Relations of Homo sapiens MFSD9 in Comparative Toxicogenomics Database, through Pathway Commons
Pathway Commons computed the links between genes from records about chemicals. Many just mean that two genes share a chemical or a treatment in the cited papers.

MFSD9 has its state changed by CXCL8 [PMID 25435355, 28238931]; HSPA1A [PMID 25435355, 31730894].
MFSD9 is affected by 2,3,7,8-tetrachlorodibenzodioxine [PMID 22298810]; Arsenic [PMID 25304211]; N(alpha)-methyl-L-tryptophan [PMID 31054353]; acrolein [PMID 32699268]; aflatoxin B1 [PMID 27153756]; alpha-pinene [PMID 32699268]; aristolochic acid A [PMID 33212167]; benzo[a]pyrene [PMID 25435355]; cyclosporin A [PMID 27989131]; entinostat [PMID 26272509]; methyl methanesulfonate [PMID 23649840]; methylmercury chloride [PMID 28001369]; nickel sulfate [PMID 16780908]; ozone [PMID 32699268]; phenylmercury acetate [PMID 26272509]; resorcinol [PMID 22623647]; trichostatin A [PMID 24935251, 26272509]; valproic acid [PMID 26272509, 28001369, 29154799]; volatile organic compound [PMID 32699268].